SahR regulon
Azospirillum sp. B510, RegPrecise 3

Biological process: Methionine metabolism
Effector: S-adenosylhomocysteine
Regulator family: ArsR
Regulator locus tag: AZL_009180
Regulog: SahR - Rhodospirillales
Regulator type: Transcription factor
Regulation mode: repressor
Size: 6 genes in 2 operons
Method: comparative genomics reconstruction; positions are relative to the first gene's start codon

Regulated operons:
- sahR-metF-AZL_009200-AZL_009210-metH. Site: GCATAAAGATATCTTTATAT at -60 (score 6.8). Genes: sahR (AZL_009180): Transcriptional regulator of methionine metabolism, ArsR family; metF (AZL_009190): 5,10-methylenetetrahydrofolate reductase (EC 1.5.1.20); AZL_009200: hypothetical protein; AZL_009210: hypothetical protein; metH (AZL_009220): 5-methyltetrahydrofolate--homocysteine methyltransferase (EC 2.1.1.13).
- ahcY. Site: ACATAAAGATATCTTTATGC at -134 (score 6.6). Genes: ahcY (AZL_026520): Adenosylhomocysteinase (EC 3.3.1.1).
